A logical model


Species
- Src oncogene at 42A: symbol Src42; levels 0-1; fixed. SRC oncogene at 42A (SRC42) interacts with CNK and contributes to RAF activation (Simon et al, 1985; Takahashi  et al, 1996, Laberge et al, 2005).
-  pole hole ou MAPKKK: symbol Raf; levels 0-1. Pole hole (RAF) is a critical effector of the small GTPase RAS in cells. GTP-RAS activates the kinase RAF.  This initiates a kinase cascade in which RAF phosphorylates DSOR1 in the presence of KSR (scaffold protein Kinase  Suppressor of RAS).
- Breathless: symbol Btl; levels 0-1. BNL binding activates drosophila BTL (Breathless) FGF receptor and thereby controls the movement (branching) of  the trachea (Sutherland et al, 1996). BTL is also important for the specification of a subset of the  tracheal cell types (Wilson et al, 2004).
- Son of sevenless: symbol Sos; levels 0-1. SOS (Son of sevenless) is a guanine nucleotide-releasing factor that activates RAS, which subsequently recruits the  protein kinase RAF to the plasma membrane (Cabrita et al, 2003; Han et al, 2009).
- Branchless: symbol Bnl; levels 0-1; fixed. BNL (Branchless) is an homolog of FGF essential for the morphogenesis of the trachea, air sacs, and male genital  imaginal disc (Sutherland et al, 1996; Ahmad and Baker, 2002; Sato and Kornberg, 2002). During embryogenesis, BNL is expressed in a highly dynamic fashion in discrete epithelial cells of developing embryos.
- Thisbe: symbol Ths; levels 0-1; fixed. For biological information see annotations for PYR.
- Sprouty: symbol Sty; levels 0-1; fixed. STY (Sprouty) inhibits receptor tyrosine kinase (RTK) signalling by intercepting essential elements of the RAS/RAF  cascade through diverse mechanisms (Kim and Bar-Sagi, 2004). STY is an intracellular protein, associated with the inner surface of the plasma membrane.
- Moleskin ou Importin-7: symbol Msk; levels 0-1; fixed. Moleskin (MSK) is a member of the importin superfamily of nuclear importers, which can bind directly to the nuclear pore complex (Gorlich et al, 1997; Jakel et al, 1999).  MSK is tyrosine phosphorylated in response to growth factor stimulation of FGF signalling and physically binds  Drosophila RL (Lorenzen et al, 2001).  MSK is a General RL Nuclear Import Factor.
- Downstream of receptor kinase: symbol Drk; levels 0-1. DRK (Downstream of receptor kinase) is the homolog the adaptor molecule of Grb2. Normally, RAS can be activated by upstream receptor tyrosine kinases (RTKs) upon ligand binding when DRK recruits the guanine nucleotide exchange factor SOS, which catalyzes the exchange of GDP bound to RAS for GTP, thereby creating active RAS (Cabrita et al, 2003; Yan et al, 2009).
- Pyramus: symbol Pyr; levels 0-1; fixed. THS (Thisbe) and PYR (Pyramus) are two FGF signalling molecules that presumably function in a redundant fashion to activate Htl (Heartless). The two genes exhibit dynamic expression patterns in tissues that influence the development of different mesoderm lineages, including the neurogenic ectoderm (early mesoderm spreading), muscle precursors (dorsal muscles, visceral muscles, and heart), hindgut (visceral musculature), and  neuroblasts. The combination of ths and pyr expression profiles may produce a dynamic FGF activity gradient within the neurogenic ectoderm, guiding the spreading of the me
- Anterior Open: symbol Aop; levels 0-1. AOP (Anterior open) inhibits RTK targets genes. Direct phosphorylation of the transcriptional co-repressor  AOP leads to its export from the nucleus and subsequent ubiquitin-mediated protein degradation (Rebay and Rubin et al, 1995).
- connector enhancer of ksr: symbol Cnk; levels 0-1; fixed. CNK (Connector Enhancer of KSR) is required upstream of RAF (Therrien et al., 1998) for the control of various  processes, including cell proliferation/survival, differentiation and migration (Therrien et al, 1998; Baonza et al, 2000; Cabernard and Affolter, 2005). CNK directly associates with the kinase domain of RAF via a short amino-acid sequence, called the RAF-interacting motif (RIM), and modulates RAF activity according to the FGF signalling status (Douziech et al., 2003; Laberge et al., 2005). Without FGF signal, CNK-bound RAF is inhibited by a second motif adjacent to the RIM, called t
- raspberry: symbol Ras; levels 0-1. RAS is a molecular switch, cycling between an inactive GDP-bound and active GTP-bound form.  RAS can be activated by upstream receptor tyrosine kinases (RTKs) upon ligand binding following the recruitment of SOS by DRK. RAS promotes the activation of RAF (Pole hole), DSOR1 and eventually of RL (Rolled). (Cabrita et al, 2003; Yan et al, 2009)
- Corkscrew: symbol Csw; levels 0-1; fixed. CSW (Corkscrew) is important for the FGF-dependent formation of heart precursors and the development of the  tracheal system (Gabay et al 1997; Johnson Hamlet and Perkins, 2001; Perkins et al, 1996).  Stumps is likely involved in the recruitment of CSW to the signalling complex (Petit et al, 2004; Wilson et al, 2004).
- Heartless: symbol Htl; levels 0-1. HTL (Heartless, Drosophila FGF receptor) is initially expressed throughout the mesoderm of early embryos.  Proper spreading of the mesoderm depends on FGF signalling. A signal from the ectoderm triggers the activity of HTL in the mesoderm, resulting in the activation of MAPK (Stathopoulos et al, 2004; Wilson et al, 2004; Gabay et al, 1997). Still in the mesoderm, FGF signalling provides a differentiation signal for heart cell precursors at the dorsal  edge of the ectoderm (Michelson et al, 1998). In htl loss-of-funciton mutants, there is no spreading of the  mesoderm (Shishido et al, 1997).
- downstream of FGFR (dof) or stumps: symbol stumps; levels 0-1. The intracellular protein Stumps (also called Heartbroken or Stumps) is essential for signal transduction by the Drosophila FGF receptors (Michelson et al, 1998; Vincent et al, 1998). Stumps physically interacts with the receptor (Battersby et al, 2003; Petit et al, 2004; Wilson et al, 2004). Stumps protein is only present in cells that express FGF  receptors.
- Kinase suppressor of Ras: symbol Ksr; levels 0-1; fixed. Ksr (Inactive kinase suppressor of Ras) activity is required downstream of the Torso RTK during the development of the fly embryo extremities as well as downstream of EGFR and Sevenless RTKs during eye development (Therrien et al., 1995). Ksr is also essential for the development of the air sacs of the dorsal thorax of Drosophila, where its activity is required for EGFR-dependent cell proliferation and breathless (FGF-R)-dependent cell migration (Duchek et al, 2001; Cabernard and Affolter, 2005). Ksr is sequestered in the cytosol and in a compartment by binding to the protein IMP. Activated re
- Rolled: symbol Rl; levels 0-1. RL (Rolled) kinase is essential for the proper functioning of RAS signalling pathway.  After phosphorylation by DSOR1 and translocation in the nucleus, RL phosphorylates PNT.
- Downstream of raf1 or Mek or MAPKK: symbol Dsor1; levels 0-1. Downstream of RAF1 (DSOR1) is the kinase which phosphorylates RL , which can then enters in the nucleus.
- Pointed: symbol Pnt; levels 0-1. Drosophila FGF target genes are activated by phosphorylated PNTP2 Schweitzer and Shilo, 1997; Shiloh et al, 2003, 2005; Roignant et al, 2006; Yogev et al, 2008, Salzer et al, 2010.
- Target genes: symbol Targets; levels 0-1. An example of targets of FGF pathway during mesoderm development is the gene eve. BTL and Stumps are targets of PNT in Epithelial Branching Morphogenesis.
- small wing or PLCgamma: symbol PLCg; levels 0-1. PLCg (enzyme Phospholipase C) plays a crucial, inhibitory role in the transduction of FGF signalling (Thackeray et al, 1998; Salzer et al, 2010).
- GTPase-activating protein 1: symbol Gap1; levels 0-1. GTPase-activating protein 1 (GAP) protein stimulates the hydrolysis of GTP bound to RAS, thereby converting RAS  into the GDP-bound, inactive state (Bourne et al, 1991). By recruiting GAP1 and/or blocking the ability of DRK to  bind to its positive effectors, STY (Sprouty) prevents the formation of functional signalling complexes associated with the cytoplasmic domain of receptor tyrosine kinases (Casci et al, 1999).

Logical rules
-  pole hole ou MAPKKK: level 1 if Ras:1 and Src42 and Cnk and Ksr; level 0 if not Ras; otherwise 0
   inputs: Src oncogene at 42A (activates), connector enhancer of ksr (activates), raspberry (activates), Kinase suppressor of Ras (activates)
   PMID 16600911
- Breathless: level 1 if Bnl:1; otherwise 0
   inputs: Branchless (activates)
   PMID 8978613, PMID 14993266
- Son of sevenless: level 1 if Drk:1; otherwise 0
   inputs: Downstream of receptor kinase (activates)
   PMID 14515177, PMID 19366732
- Downstream of receptor kinase: level 1 if stumps:1 and Csw; otherwise 0
   inputs: Corkscrew (activates), downstream of FGFR (dof) or stumps (activates)
   PMID 14515177, PMID 19366732
- Anterior Open: level 1 if not Rl:1; otherwise 0
   inputs: Rolled (inhibits)
   PMID 7781063
- raspberry: level 1 if Sos:1 and not Sty:1 and Gap1:1; level 1 if Sos:1 and Sty:1 and not Gap1:1; level 1 if Sos:1 and not Sty:1 and not Gap1:1; otherwise 0
   inputs: Son of sevenless (activates), Sprouty (inhibits), GTPase-activating protein 1 (inhibits)
   PMID 8978043, PMID 8951053, PMID 8824589, PMID 9778498, PMID 14515177, PMID 19366732
- Heartless: level 1 if Ths:1 or Pyr:1; otherwise 0
   inputs: Thisbe (activates), Pyramus (activates)
   PMID 15075295, PMID 15634694, PMID 9342046, PMID 9621429, PMID 9187139
- downstream of FGFR (dof) or stumps: level 1 if Btl:1 or Htl:1; otherwise 0
   inputs: Breathless (activates), Heartless (activates)
   PMID 9778498, PMID 9809073, PMID 12767830, PMID 15082772, PMID 15634694
- Rolled: level 1 if Dsor1:1 and Msk; otherwise 0
   inputs: Moleskin ou Importin-7 (activates), Downstream of raf1 or Mek or MAPKK (activates)
   PMID 16600911
- Downstream of raf1 or Mek or MAPKK: level 1 if Raf:1; otherwise 0
   inputs:  pole hole ou MAPKKK (activates)
   PMID 16600911
- Pointed: level 1 if Rl:1; otherwise 0
   inputs: Rolled (activates)
   PMID 9154002, PMID 12648473, PMID 16123311, PMID 18369317, PMID 16600911, PMID 19884307
- Target genes: level 1 if Pnt:1 and not Aop:1; otherwise 0
   inputs: Anterior Open (inhibits), Pointed (activates)
   PMID 11832242, PMID 11141565
- small wing or PLCgamma: level 1 if Drk:1; otherwise 0
   inputs: Downstream of receptor kinase (activates)
   PMID 9811587, PMID 19884307
- GTPase-activating protein 1: level 1 if PLCg:1; otherwise 0
   inputs: small wing or PLCgamma (activates)
   PMID 1898771, PMID 10089881

This is FGF_Pathway_12Jun2013 (GINsim logical model, repository sybila/biodivine-boolean-models).

Publication: PMID 8978613, PMID 7559490, PMID 7784079, PMID 9809073, PMID 8033205, PMID 8047146

Drosophila genome encodes two FGF receptors, HTL (Heartless) and BTL (Breathless), which 
are required for the morphogenesis of different tissues. 
BTL is expressed in the tracheae, while HTL is expressed in embryonic mesoderm and was first 
identified because of its essential role in heart development. 
BTL ligand, BNL is encoded by the branchless gene (Sutherland et al 1996). 
THS (Thisbe) and PYR (Pyramus) function in a partially redundant fashion to activate heartless 
(htl). 
Upon ligand binding receptor dimerization triggers the canonical DRK/SOS/RAS/RAF/DSOR1/RL pathway. In contrast with other RTKs, Stumps is needed to trigger signal transduction (see Klint et al, 1995; Kouhara et al, 1997). Stumps is a cytoplasmic protein expressed in cells also expressing the FGF receptors. The presence of an ankyrin repeat, a coiled-coil structure and many tyrosines suggests that Stumps could bind SH2 domains of proteins such as DRK or CSW (Vincent et al 1998). As a result, DRK recruits the guanine nucleotide exchange factor SOS (Son of sevenless), which catalyzes the exchange of GDP bound to RAS for GTP. Activated RAS then promotes the activation of RAF (Pole hole), DSOR1, and eventually that of 
RL (Rolled). RL can activate transcription through the inactivation of transcriptional co-repressors such as Anterior Open (AOP), as well as through the activation of transcriptional activators such as PNT (Pointed, with two forms denote by suffixes P1 and P2) (O'Neill et al, 1994; Brunner et al, 1994). 
The negative regulator STY (Sprouty) acts downstream of  SOS but upstream of RAS and RAF, 
by recruiting GAP1 and blocking the ability of DRK to bind to its positive effector. 
Our model enables the simulation of pathway responses to different ligand combinations. 
In this regard, we define four initial states to simulate different behavior of the pathway. The first initial state reproduces the signalling through the receptor HTL (bound by Pyr and Ths), the second initial state corresponds to the signalling through the receptor BTL, the third initial state corresponds to the involvement of the inhibitor Sprouty during signalling conditions and the fourth initial state corresponds to the absence of signalling (no ligands binding). Each of these initial states lead to a specific stable state representative of in vivo conditions.